Reaction: (3E)-4-(2-carboxyphenyl)-2-oxobut-3-enoate 2-carboxybenzaldehyde-lyase
KEGG reaction R03465

Equation
(3E)-4-(2-Carboxyphenyl)-2-oxobut-3-enoate + H2O <=> 2-Carboxybenzaldehyde + Pyruvate

Compounds
H2O (C00001, H2O)
Pyruvate (C00022, C3H4O3)
(3E)-4-(2-Carboxyphenyl)-2-oxobut-3-enoate (C01275, C11H8O5)
2-Carboxybenzaldehyde (C03057, C8H6O3)

Substrate-product pairs
(3E)-4-(2-Carboxyphenyl)-2-oxobut-3-enoate / 2-Carboxybenzaldehyde (RC00924)
Pyruvate / (3E)-4-(2-Carboxyphenyl)-2-oxobut-3-enoate (RC00936)

Enzymes
4-(2-carboxyphenyl)-2-oxobut-3-enoate aldolase (EC 4.1.2.34)
